Relations of Homo sapiens TAS2R13 in Comparative Toxicogenomics Database, through Pathway Commons
Pathway Commons computed the links between genes from records about chemicals. Many just mean that two genes share a chemical or a treatment in the cited papers.

TAS2R13 is affected by CGP 52608 [PMID 28238834]; benzo[a]pyrene [PMID 27901495]; crocidolite asbestos [PMID 17331233].
TAS2R13 is in a complex with RORA.